3-hydroxybenzoic acid
Bos taurus, Comparative Toxicogenomics Database, MeSH C032948

3-hydroxybenzoic acid results in decreased activity of protein:
- LPO (PMID 28594102)
